EC 2.1.1.71, phosphatidyl-N-methylethanolamine N-methyltransferase (SABIO-RK enzyme)
Other names: S-adenosyl-L-methionine:phosphatidyl-N-methylethanolamine N-methyltransferase; phosphatidylmonomethylethanolamine methyltransferase; methyltransferase II; phospholipid methyltransferase; PLMT; phosphatidyl-N-methylethanolamine methyltransferase; phosphatidyl-N-monomethylethanolamine methyltransferase; phosphatidylethanolamine methyltransferase I; phosphatidylmonomethylethanolamine methyltransferase
Class: Transferases > Transferring one-carbon groups > Methyltransferases

Reactions measured:
- S-Adenosyl-L-methionine + Phosphatidyl-N-dimethylethanolamine <-> S-Adenosyl-L-homocysteine + Phosphatidylcholine
- S-Adenosyl-L-methionine + Phosphatidyl-N-methylethanolamine <-> S-Adenosyl-L-homocysteine + Phosphatidyl-N-dimethylethanolamine